Organism: Homo sapiens

Regulation collected from pathway and interaction resources:
1. E2F4 (Transcription factor E2F4) regulates transcription of [this gene product] [HTRIdb; PMID 17531812]

Intercellular roles and location: intracellular, transmembrane, transmembrane predicted

Target: MTLN
Identifier: Q8NCU8
Protein name: Mitoregulin